CRAMP1
Organism: Homo sapiens
Identifier: Q96RY5
Protein name: Protein cramped-like

Regulation collected from pathway and interaction resources:
- Signalling regulators without a cited paper, each acts on CRAMP1: CDK2 [HPRD, PhosphoSite, phosphoELM]
- Binding partners, no direction known: RASA4 [HPRD, SPIKE; PMID 16169070]; SLC25A20 [HPRD, SPIKE; PMID 16169070]; XRCC6 [HPRD, SPIKE; PMID 16169070]

Intercellular roles and location: intracellular
NetPath pathways: Thymic stromal lymphopoietin (TSLP)